Organism: Homo sapiens (part 2 of 2)

Steps, following the curated links (steps without a link are placed after those that make their inputs), 44 in all:

Step 28. ICAM1-5 bind Integrin alphaLbeta2 (LFA-1)
Reaction: ITGAL:ITGB2 + ICAM 1-5 => LFA-1:ICAM 1-5
Compartment: plasma membrane
Integrins play a central role in mediating lymphocyte adhesion to a number of surfaces. Integrin alphaLbeta2 (LFA-1) interacts with Intercellular adhesion molecule (ICAM)1-5, which are typically expressed on other immune system cells. ICAM4 and 5 are known to be expressed on telencepahlic neurons.
VCAM-1 regulates lymphocyte adhesion to activated endothelial cells via Very Late Antigen-4 (VLA-4). To function in a circulating mode, leukocytes express LFA-1 and VLA-4 in a low ligand binding capacity. When leukocytes reach sites of imflammation, these integrins are switched to a higher binding state to guide the complex process of transmigration, tethering, rolling, arrest, adhesion and shape change. Signal cascades between LFA-1 and VLA-4 may cross-talk affecting binding affinities in a reciprocal fashion.
Where:
  ITGAL:ITGB2 = complex of ITGB2, ITGAL
  ICAM 1-5 = any of ICAM1, ICAM2, ICAM3, ICAM4, ICAM5
  LFA-1:ICAM 1-5 = complex of ITGAL:ITGB2, ICAM 1-5
Evidence (PubMed): 8995416, 11857637

Step 29. KIR2DL1 interacting with HLA-C group 2 (Cw3)
Reaction: HLA-C Cw3 (group 1) + KIR2DL1 => HLA-C group 2 interacting with KIR2DL1
Compartment: plasma membrane
A hallmark of human NK cells is the expression of HLA class I-specific killer-cell immunoglobulin-like receptors (KIR). KIRs are not only variably expressed on the level of single NK cells but they are also highly polymorphic and polygenic (i.e. the gene content of the KIR cluster varies from individual to individual).
There are 15 functional KIR genes known to date, 11 encoding receptors with two immunoglobulin domains (KIR2D genes) and 4 with three domains (KIR3D genes). Inhibitory KIR genes are characterized by long cytoplasmic tails featuring immunoreceptor tyrosine-based inhibitory motifs (ITIM), which upon engagement transmit inhibitory signals leading to the general shutdown of NK cell effector functions. There are six inhibitory KIRs with clearly defined specificities, all of the inhibitory kind and all for HLA class I allotypes: KIR2DL2 and KIR2DL3 for HLA-C group 1, KIR2DL1 for HLA-C group 2, KIR3DL1 for HLA-B (Bw4 epitope), KIR3DL2 with HLA-A3 and KIR2DL4 with HLA-G.
In contrast, stimulatory KIR have short cytoplasmic tails lacking ITIM, but have a charged amino acid in the transmembrane region that provides a docking site for the activating adapter molecule DAP12. KIR2DS1 is known to bind HLA-C group 2 and KIR2DS2 binds HLA-C group 1.
Where:
  HLA-C Cw3 (group 1) = complex of B2M(21-119), HLA-C
  HLA-C group 2 interacting with KIR2DL1 = complex of HLA-C Cw3 (group 1), KIR2DL1
Evidence (PubMed): 11955593, 11861603, 15580655

Step 30. KIR3DL2 interacting with HLA-A3
Reaction: HLA-A3 + KIR3DL2 => HLA-A3 interacting with KIR3DL2
Compartment: plasma membrane
A hallmark of human NK cells is the expression of HLA class I-specific killer-cell immunoglobulin-like receptors (KIR). KIRs are not only variably expressed on the level of single NK cells but they are also highly polymorphic and polygenic (i.e. the gene content of the KIR cluster varies from individual to individual).
There are 15 functional KIR genes known to date, 11 encoding receptors with two immunoglobulin domains (KIR2D genes) and 4 with three domains (KIR3D genes). Inhibitory KIR genes are characterized by long cytoplasmic tails featuring immunoreceptor tyrosine-based inhibitory motifs (ITIM), which upon engagement transmit inhibitory signals leading to the general shutdown of NK cell effector functions. There are six inhibitory KIRs with clearly defined specificities, all of the inhibitory kind and all for HLA class I allotypes: KIR2DL2 and KIR2DL3 for HLA-C group 1, KIR2DL1 for HLA-C group 2, KIR3DL1 for HLA-B (Bw4 epitope), KIR3DL2 with HLA-A3 and KIR2DL4 with HLA-G.
In contrast, stimulatory KIR have short cytoplasmic tails lacking ITIM, but have a charged amino acid in the transmembrane region that provides a docking site for the activating adapter molecule DAP12. KIR2DS1 is known to bind HLA-C group 2 and KIR2DS2 binds HLA-C group 1.
Where:
  HLA-A3 = complex of B2M(21-119), HLA-A
  HLA-A3 interacting with KIR3DL2 = complex of HLA-A3, KIR3DL2
Evidence (PubMed): 11955593, 11861603, 15580655

Step 31. Epithelial cadherin binds to KLRG1
Reaction: KLRG1 + CDH1(155-882) => E-cadherin bound to KLRG1
Compartment: plasma membrane
The lectin-like NK cell receptor KLRG1 binds to cadherins on epithelial cells and transmits inhibitory signals to the leukocyte.
Where:
  E-cadherin bound to KLRG1 = complex of KLRG1, CDH1(155-882)
Evidence (PubMed): 16904340

Step 32. MADCAM1-1 binds Integrin alpha4beta7
Reaction: 2 MADCAM1-1 + Integrin alpha4beta7 => Integrin alpha4beta7:MADCAM1
Compartment: plasma membrane
Mucosal addressin cell adhesion molecule (MADCAM1) is present in the endothelium of mucosa, and binds alpha-4 beta-7 integrin and L-selectin, regulating both the passage and retention of leukocytes in mucosal tissues. MADCAM1 has been shown to be present as a homodimer.
Where:
  Integrin alpha4beta7 = complex of ITGA4, ITGB7
  Integrin alpha4beta7:MADCAM1 = complex of 2 MADCAM1-1, Integrin alpha4beta7
Evidence (PubMed): 11807247, 9700512

Step 33. NKG2D homodimer interacting with ligands
Reaction: NKG2D ligand + NKG2D complexed with DAP10 => Ligand interacting with NKG2D
Compartment: plasma membrane
NKG2D is an activating immunoreceptor. By engaging NKG2D, HlA Class I-like molecules such as MICA, MICB, ULBP1-4 and RAE-1 provide powerful costimulation for NK cells and T-cells and can determine the magnitude and outcome of certain effector functions. NKG2D ligands are upregulated on the surfaces of cells under conditions of stress, for example infection or tumorigenesis, and therefore act as molecular flags to the immune system that something is wrong.
Where:
  NKG2D ligand = any of ULBP3, MICB, ULBP1, RAET1E, MICA
  NKG2D complexed with DAP10 = complex of 2 HCST, 2 KLRK1
  Ligand interacting with NKG2D = complex of NKG2D ligand, NKG2D complexed with DAP10
Evidence (PubMed): 11858820, 11955595, 16698438, 16737824

Step 34. CD40L binds CD40
Reaction: CD40LG trimer + CD40 trimer => CD40:CD40L trimer
Compartment: plasma membrane
CD40 is a member of the Tumour Necrosis Factor receptor family and its ligand CD40L is a type II transmembrane protein of the TNF superfamily. The latter is expressed preferentially on T-cells and platelets. In the immune system, CD40-CD40L interaction affects some key processes such as immune cell activation, differentiation, proliferation, and apoptosis. CD40-CD40L interaction also upregulates costimulatory molecules (ICAM-1, VCAM-1, E-selectin, LFA-3, B7.1, B7.2, class II MHC, and CD40 itself).
Where:
  CD40LG trimer = complex of 3 CD40LG(1-261)
  CD40 trimer = complex of 3 CD40-1
  CD40:CD40L trimer = complex of CD40LG trimer, CD40 trimer
Evidence (PubMed): 16893496
Leads on, in another pathway, to: TRAF2:TRAF1:cIAP1,2:TRAF3:NIK regulatory complex binds CD40

Step 35. NCR3LG1 binds NCR3
Reaction: NCR3:FCRG1A:CD3Z dimer + NCR3LG1 => NCR3LG1:NCR3:FCRG3A:CD3Z dimer
Compartment: plasma membrane
NCR3 (NKp30) is one of the natural cytotoxicity receptors (NCRs) expressed mainly on the surface of the natural killer (NK) cells. NKp30 is a major receptor targeting virus-infected cells, malignantly transformed cells, and immature dendritic cells. NCR3 (NKp30) recognizes tumor antigens B7H6, a member of the B7 family (Kaifu et al. 2011, Brandt et al. 2009). B7H6 is not expressed normally, and is found on tumor cells, and sensitizes targets to NCR3-dependent cytotoxicity by NK cells.
Where:
  NCR3:FCRG1A:CD3Z dimer = complex of NCR3, FCRG1A:CD3Z dimer
  FCRG1A:CD3Z dimer = complex of FCGR1A, CD3Z homodimer
  CD3Z homodimer = complex of 2 CD247-1
  NCR3LG1:NCR3:FCRG3A:CD3Z dimer = complex of NCR3:FCRG1A:CD3Z dimer, NCR3LG1
Evidence (PubMed): 18055229, 21877119, 19528259, 24305946

Step 36. KIR2DL4 interacting with HLA-G
Reaction: KIR2DL4 + HLA-G => HLA-G interacting with KIR2DL4
Compartment: plasma membrane
A hallmark of human NK cells is the expression of HLA class I-specific killer-cell immunoglobulin-like receptors (KIR). KIRs are not only variably expressed on the level of single NK cells but they are also highly polymorphic and polygenic (i.e. the gene content of the KIR cluster varies from individual to individual).
There are 15 functional KIR genes known to date, 11 encoding receptors with two immunoglobulin domains (KIR2D genes) and 4 with three domains (KIR3D genes). Inhibitory KIR genes are characterized by long cytoplasmic tails featuring immunoreceptor tyrosine-based inhibitory motifs (ITIM), which upon engagement transmit inhibitory signals leading to the general shutdown of NK cell effector functions. There are six inhibitory KIRs with clearly defined specificities, all of the inhibitory kind and all for HLA class I allotypes: KIR2DL2 and KIR2DL3 for HLA-C group 1, KIR2DL1 for HLA-C group 2, KIR3DL1 for HLA-B (Bw4 epitope), KIR3DL2 with HLA-A3 and KIR2DL4 with HLA-G.
In contrast, stimulatory KIR have short cytoplasmic tails lacking ITIM, but have a charged amino acid in the transmembrane region that provides a docking site for the activating adapter molecule DAP12. KIR2DS1 is known to bind HLA-C group 2 and KIR2DS2 binds HLA-C group 1.
Where:
  HLA-G (as a complex) = complex of B2M(21-119), HLA-G
  HLA-G interacting with KIR2DL4 = complex of KIR2DL4, HLA-G
Evidence (PubMed): 11955593, 11861603, 15580655

Step 37. LAIR1 binds collagen
Reaction: Collagen type XVII fibril + LAIR1 => LAIR1:Collagen type XVII
Compartment: plasma membrane
Leukocyte-associated Ig-like receptor-1 (LAIR1 or CD305) is a member of the Ig superfamily (IgSF), which is expressed on almost all immune cells, mostly on PBMCs and thymocytes (Meyaard et al. 1997). Collagens are functional ligands for LAIR1 and upon their interaction mediate an inhibitory signal to immune cell activation (Lebbink et al. 2006, Meyaard 2008). An interesting implication of the discovery of LAIR1 as an inhibitory collagen receptor is that tumor cells, known to upregulate collagen expression, may use this interaction to downregulate responses directed against the tumor by various effector cells (Meyaard 2010). Upon cross-linking of the receptor with mAbs, LAIR1 gets phosphorylated on the tyrosine residues in the cytoplasmic ITIMs and recruits SHP1 and SHP2 and C-terminal Src Kinase (Csk) (Verbrugge et al. 2006).
Where:
  LAIR1:Collagen type XVII = complex of Collagen type XVII fibril, LAIR1
Evidence (PubMed): 16754721, 19836418, 9285412, 18063695, 16380958

Step 38. CXADR binds to AMICA1
Reaction: AMICA1 (JAML) + CXADR => CXADR bound to JAML
Compartment: plasma membrane
JAM members, such as JAML, bind coxsackie and adenovirus receptor (CXADR) on epithelial and endothelial cells.
Where:
  CXADR bound to JAML = complex of AMICA1 (JAML), CXADR
Evidence (PubMed): 15800062, 16904340

Step 39. PILRA,PILRB bind CD99
Reaction: CD99 + PILRA,PILRB => PILRA,PILRB:CD99
Compartment: plasma membrane
The paired immunoglobulin-like type 2 receptors (PILR) comprise the inhibitory receptor PILRA and the activating receptor PILRB (Shiratori et al. 2004). The inhibitory PILRA is mainly expressed on macrophages, dendritic cells and granulocytes, whereas the activating PILRB is mainly on activated NK cells. Both recognize mouse CD99 as a ligand, but the binding affinity of PILRB is much lower (Tabata et al. 2008). Mouse NK cells expressing PILRB mediate cytotoxicity against CD99-positive target cells, suggesting that this receptor may be involved in NK cell recognition (Shiratori et al. 2004).
Where:
  PILRA,PILRB = any of PILRA, PILRB
  PILRA,PILRB:CD99 = complex of CD99, PILRA,PILRB
Evidence (PubMed): 14970179, 21241660, 18234675

Step 40. TCR complex interacts with peptide antigen-presenting MHC Class I
Reaction: Antigen peptide bound class I MHC + T-cell receptor complex with CD8 => TCR interacting with antigen-bearing MHC Class I
Compartment: plasma membrane
T cells distinguish foreign material from self through presentation of fragments of the antigen by the MHC cell surface receptors. Only if an MHC molecule presents an appropriate antigenic peptide will a cellular immune response be triggered. The orchestration of recognition and signaling events, from the initial recognition of antigenic peptides to the lysis of the target cell, is performed in a localized environment on the T cell, called the immunological synapse, and requires the coordinated activities of several T-Cell Receptor (TCR)-associated molecules. This particular reaction depicts the interaction of the TCR with MHC Class I molecules on somatic cell, requiring the support of CD3 and CD8 proteins.
Where:
  Antigen peptide bound class I MHC = complex of Antigen, Beta-2-microglobulin:class I MHC heavy chain Complex
  Beta-2-microglobulin:class I MHC heavy chain Complex = complex of B2M(21-119), MHC Class I
  MHC Class I = any of HLA-A, HLA-E, HLA-F, HLA-G, class I MHC B7 (HLA-B), HLA-C, HLA-H
  T-cell receptor complex with CD8 = complex of T-cell receptor complex, CD8
  T-cell receptor complex = complex of T-cell receptor, 2 CD247-1, CD3 epsilon delta, CD3 epsilon gamma
  T-cell receptor = complex of TCR chain beta, TCR chain alpha
  TCR chain beta = any of TRBC1, TCRB (TRBV7-9), TRBV12-3
  TCR chain alpha = any of TRAC, TCRA (TRAV29DV5), T-cell receptor alpha chain V region PY14 precursor (TRAV8-4), TRAV19
  CD3 epsilon delta = complex of CD3D, CD3E
  CD3 epsilon gamma = complex of CD3G, CD3E
  CD8 = complex of CD8B, CD8A
  TCR interacting with antigen-bearing MHC Class I = complex of Antigen peptide bound class I MHC, T-cell receptor complex with CD8
Evidence (PubMed): 15136729, 15534202, 16551255

Step 41. TCR binds self-lipid-based antigen via CD1
Reaction: T-cell receptor complex + CD1:B2M:self-lipid => CD1:B2M:self-lipid:TCR
Compartment: plasma membrane
T lymphocytes have developed the capacity to recognize as antigens a large variety of molecules including peptides, lipids, and vitamin metabolites (Moody DB et al. 2005; Rossjohn J et al. 2015; de Jong A 2015). Specific recognition of lipids by T-cell receptors (TCR) occurs when these molecules form antigenic complexes using functionally nonpolymorphic CD1 molecules (Beckman EM et al. 1994; De Libero G1 & Mori L 2005; Tatituri RV et al. 2013; Van Rhijn I et al. 2015).
Humans express five functional CD1 isotypes (CD1a-e), with CD1e being the only member that does not directly present antigens to T cells (Calabi F et al. 1989; Balk SP et al. 1989; de la Salle H et al. 2005). CD1a, CD1b, CD1c and CD1d are surface expressed proteins that can be found on the plasma membranes of antigen-presenting cells (APC) (Dougan SK et al. 2007). CD1 ectodomains consist of a heavy chain, which folds into three extracellular domains (alpha1, alpha2 and alpha3) noncovalently associated with beta2-microglobulin (B2M) (Moody DB et al. 2005). Antigen-binding grooves nestle between the alpha1 and alpha2 helices and are mostly lined by hydrophobic residues (Zeng Z et al. 1997). This allows the antigenic lipids to be anchored via their hydrophobic chains, so that polar motifs protrude toward the aqueous milieu (Gadola SD et al. 2002; Zajonc DM et al. 2003, 2005; Batuwangala T et al. 2004; Koch M et al. 2005; Zajonc DM et al. 2005; Scharf L et al. 2010; Garcia-Alles LF et al. 2011). Consequently, polar heads establish stimulatory contacts with TCRs, while variation in the number, length and saturation of alkyl chains may contribute to the binding to varying degrees (Borg NA et al. 2007; Garcia-Alles LF et al. 2011; Li Y et al. 2010; Pierce BG et al. 2014). Each of the four CD1 isoforms that directly present antigens to T cells differ in size of the antigen-binding grooves (Zajonc DM et al. 2005; Gadola SD et al. 2002; Zajonc DM et al. 2003, 2005; Batuwangala T et al. 2004; Koch M et al. 2005; Cheng TY et al. 2006; Borg NA et al. 2007; Scharf L et al. 2010; Garcia-Alles LF et al. 2011), intracellular trafficking patterns (Sugita M et al. 1999; Moody DB & Porcelli SA 2003), lipid ligand repertoire (Im JS et al. 2004; Huang S et al. 2011; Ly D & Moody DB 2014), and tissue distribution of expression (Dougan SK et al. 2007). Together with the observation that multiple CD1 isoforms have been maintained throughout mammalian evolution, this argues that each CD1 isoform plays a non-redundant role in the immune system (Dascher CC 2007; de Jong A 2015).
A large spectrum of self- and foreign lipids associates with members of CD1 family (Mattner J et al. 2005; Kinjo Y et al. 2005; Chang DH et al. 2008; Cohen NR et al. 2009; De Libero G et al. 2009; Zajonc DM & Girardi E 2015; Birkinshaw RW et al. 2015; de Jong A 2015). CD1-bound self-derived lipid antigens, including gangliosides, sulfatide, phosphoglycerolipids and sphingomyelin, can stimulate specialized subsets of T cells though the importance of self-lipid interactions with TCRs can vary (Birkinshaw RW et al. 2015; Borg NA et al. 2007; Luoma AM et al. 2013, 2014; Lepore M et al. 2014; Roy S et al. 2016). The ability of of both alphabeta and gammadelta T cells to recognize self lipid loaded CD1 molecules enables these lymphocytes to sense changes in the lipid composition of cells and tissues as a result of infections, inflammation, or malignancies (Brennan PJ et al. 2011; Chang DH et al. 2008; Cohen NR et al. 2009; Luoma et al. 2014; Lepore M et al. 2014; de Jong A 2014, 2015).
The Reactome event shows self lipid-based molecules that have been reported to function as antigens for CD1-restricted T cells (Shamshiev A et al. 2002; Birkinshaw RW et al. 2015; de Jong A 2015).
Where:
  CD1:B2M:self-lipid = any of CD1B:B2M:self lipid, CD1D:B2M:sel-lipid, CD1A:B2M:self-lipid
  CD1B:B2M:self lipid = complex of CD1B-presented self-lipids, CD1B:B2M
  CD1B-presented self-lipids = any of ganglioside GM1, GalNAc-GD1a, C16 sulfatide
  GalNAc-GD1a = beta-D-GalNAc-(1->4)-[alpha-Neu5Ac-(2->3)]-beta-D-Gal-(1->3)-beta-D-GalNAc-(1->4)-[alpha-Neu5Ac-(2->3)]-beta-D-Gal-(1->4)-beta-D-Glc-(1<->1')-Cer
  C16 sulfatide = 1-(3-O-sulfo-beta-D-galactosyl)-N-palmitoylsphingosine
  CD1B:B2M = complex of CD1B, B2M(21-119)
  CD1D:B2M:sel-lipid = complex of PG, PI, sulfatide, CD1D:B2M
  PG, PI, sulfatide = any of C16 sulfatide, PG, PI
  PG = 1,2-diacyl-sn-glycero-3-phospho-(1'-sn-glycerol)(1-)
  PI = phosphatidylinositol
  CD1D:B2M = complex of B2M(21-119), CD1D
  CD1A:B2M:self-lipid = complex of CD1A:B2M, squalene, sulfatide
  CD1A:B2M = complex of B2M(21-119), CD1A
  squalene, sulfatide = any of C16 sulfatide, squalene
  CD1:B2M:self-lipid:TCR = complex of T-cell receptor complex, CD1:B2M:self-lipid
Evidence (PubMed): 25493333, 17581592, 14551186, 15928680, 26284469, 7527500, 22087000, 18535199, 24362891, 16311334, 8906788, 18593354, 24239091, 15864273, 17593659, 24935257, 24076636, 22006319, 12511872, 26755823, 25642819, 12833155, 14764708, 25260513, 18037897, 15723809, 16007091, 21167756, 11956292, 24658584, 22037601, 19477319, 12118248, 2467814, 26388332, 25283967, 17593655, 16007090, 10626896, 16794581, 2463622, 23307809

Step 42. viral HA binds NCRI
Reaction: NCR1:FCRG1A:CD3Z dimer [plasma membrane] + Hemagglutinin [virion membrane] => NCR1:FCRG1A:CD3Z dimer:Hemagglutinin [plasma membrane]
Natural killer (NK) cells express a multitude of activating and inactivating cell surface receptors through which they recognise tumors and infected cells. Among the activating receptors, the family of Ig-like molecules is termed natural cytotoxicity receptors (NCRs). These NCRs include Natural cytotoxicity triggering receptor 1 (NCR1 also referred as NKp46 or LY94), Natural cytotoxicity triggering receptor 2 (NCR2 also referred as NKp44) and Natural cytotoxicity triggering receptor 3 (NCR3 also referred as NKp30 ) (Hecht et al. 2009). All three NCRs are involved in the elimination of both tumor and virus infected cells. NCRs are coupled to different signal transducing adaptor proteins, including CD3zeta, FCER1G, and KARAP/DAP12.
NCR1 (NKp46) is selectively expressed by all resting and activated human NK cells (Sivori et al. 1997). NCRI recognises and targets the direct killing of virus-infected cells. The antiviral activity is initiated by the interaction of NCR1 with hemagglutinin of influenza virus or Sendai virus (Mandelboim et al. 2001). Biochemical analysis revealed that NCR1 molecules are coupled with associated adaptor proteins CD3z and FCERIG that contain immune tyrosine-based activating motifs (ITAM) (Moretta et al. 2001).
Where:
  NCR1:FCRG1A:CD3Z dimer = complex of FCRG1A:CD3Z dimer, NCR1
  Hemagglutinin = any of HA, HN
  NCR1:FCRG1A:CD3Z dimer:Hemagglutinin = complex of NCR1:FCRG1A:CD3Z dimer, Hemagglutinin
Evidence (PubMed): 19196184, 11244035, 11234016, 11606250, 9314561, 9730896

Step 43. CS1 binds CS1
Reaction: 2 SLAMF7 => CS1:CS1
Compartment: plasma membrane
Signaling Lymphocyte Activation Molecule family member F7 (SLAMF7 also called as CS1 or CRACC) is a member of the CD2 family. It is expressed on CD8+ cytotoxic T lymphocytes, activated B cells, NK cells and mature dendritic cells (Boles & Mathew 2001, Bouchon et al. 2001). It has been suggested that CS1 has both activating and inhibitory functions in NK cells. It may activate NK mediated cytotoxicity through an ERK-mediated pathway in a SAP-independent manner (Bouchon et al. 2001). Most of the CD2 members interact homophilically and CS1 is shown to be a self-ligand and that homophilic interaction regulate NK cell cytolytic activity (Kumaresan et al. 2002).
Where:
  CS1:CS1 = complex of 2 SLAMF7
Evidence (PubMed): 11698418, 11220635, 12213321, 23695528

Step 44. CLEC2B binds KLRF1 dimer
Reaction: CLEC2B dimer + KLRF1 dimer => KLRF1 dimer:CLEC2B dimer
Compartment: plasma membrane
Killer cell lectin-like receptor subfamily F member 1 (KLRF1 also referred as NKp80 or CLEC5C) is a homodimeric C-type lectin receptor (CTLR) expressed virtually on all human NK cells, and a minor subsets of effector memory CD8 alpha/beta T cells and gamma/delta T cells (Vitale et al. 2001). NKp80 binds to the genetically linked receptor C-type lectin domain family 2 member B (CLEC2B also referred as AICL) (Welte et al. 2006). CLEC2B is expressed as a myeloid-specific activating receptor that is upregulated by Toll-like receptor stimulation (Hamann et al. 1997). NKp80-CLEC2B interaction triggers NK cell-mediated cytolysis of malignant myeloid cells. Crosslinking of both NKp80 and CLEC2B was shown to promote an activating cross-talk between NK cells and monocytes in the presence of inflammatory cytokines (Welte et al. 2006, Klimosch et al. 2013).
Where:
  CLEC2B dimer = complex of 2 CLEC2B
  KLRF1 dimer = complex of 2 KLRF1
  KLRF1 dimer:CLEC2B dimer = complex of CLEC2B dimer, KLRF1 dimer
Evidence (PubMed): 17057721, 11265639, 9038101, 23929856

Genes (212): 6591, B2M, C3, CD160, CD19, CD1A, CD1B, CD1C, CD1D, CD200, CD200R1, CD22, CD226, CD247, CD300A, CD300C, CD300E, CD300LB, CD300LD, CD300LF, CD300LG, CD33, CD34, CD3D, CD3E, CD3G, CD40, CD40LG, CD81, CD8A, CD8B, CD96, CD99, CDH1, CLEC2B, CLEC2D, CLEC4G, COLEC12, CR2, CRTAM, CXADR, FCGR1A, FCGR2B, FCGR3A, GLYCAM1, HCST, HLA-A, HLA-B, HLA-C, HLA-E, HLA-F, HLA-G, HLA-H, ICAM1, ICAM2, ICAM3, ICAM4, ICAM5, IFITM1, IGHV, IGHV1-2, IGHV1-46, IGHV1-69, IGHV2-5, IGHV2-70, IGHV3-11, IGHV3-13, IGHV3-23, IGHV3-30, IGHV3-33, IGHV3-48, IGHV3-53, IGHV3-7, IGHV3-9, IGHV4-34, IGHV4-39, IGHV4-59, IGHV7-81, IGKC, IGKV1-12, IGKV1-16, IGKV1-17, IGKV1-5, IGKV1D-12, IGKV1D-16, IGKV1D-33, IGKV1D-39, IGKV2-29, IGKV2-30, IGKV2D-28, IGKV2D-30, IGKV2D-40, IGKV3-11, IGKV3-15, IGKV3-20, IGKV3D-20, IGKV4-1, IGKV5-2, IGLC1, IGLC2, IGLC3, IGLC6, IGLC7, IGLV, IGLV1-36, IGLV1-40, IGLV1-44, IGLV1-47, IGLV1-51, IGLV10-54, IGLV11-55, IGLV2-11, IGLV2-14, IGLV2-18, IGLV2-23, IGLV2-33, IGLV2-8, IGLV3-1, IGLV3-12, IGLV3-16, IGLV3-19, IGLV3-21, IGLV3-22, IGLV3-25, IGLV3-27, IGLV4-3, IGLV4-60, IGLV4-69, IGLV5-37, IGLV5-45, IGLV6-57, IGLV7-43, IGLV7-46, IGLV8-61, ITGA4, ITGAL, ITGB1, ITGB2, ITGB7, JAML, KIR2DL1, KIR2DL2, KIR2DL3, KIR2DL4, KIR2DS1, KIR2DS2, KIR3DL1, KIR3DL2, KLRB1, KLRC1, KLRD1, KLRF1, KLRG1, KLRK1, LAIR1, LAIR2, LILRA1, LILRA2, LILRA3, LILRA4, LILRA5, LILRA6, LILRB1, LILRB2, LILRB3, LILRB4, LILRB5, MADCAM1, MICA, MICB, NCR1, NCR2, NCR3, NCR3LG1, NECTIN2, NPDC1, OSCAR, PIANP, PILRA, PILRB, PVR, RAET1E, SELL, SH2D1A, SH2D1B, SIGLEC1, SIGLEC10, SIGLEC11, SIGLEC12, SIGLEC5, SIGLEC6, SIGLEC7, SIGLEC8, SIGLEC9, SLAMF6, SLAMF7, TRAC, TRAV19, TRAV29DV5, TRAV8-4, TRBC1, TRBV12-3, TRBV7-9, TREM1, TREM2, TREML1, TREML2, TREML4, TYROBP, ULBP1, ULBP3, VCAM1
Human herpesvirus 5 strain AD169 genes: UL83
Influenza A virus (A/Puerto Rico/8/1934(H1N1)) genes: HA
Sendai virus (Z) genes: HN

Name of the pathway: Immunoregulatory interactions between a Lymphoid and a non-Lymphoid cell
Reactome R-HSA-198933; GO: regulation of immune response (GO:0050776)

Part of: Adaptive Immune System

A number of receptors and cell adhesion molecules play a key role in modifying the response of cells of lymphoid origin (such as B-, T- and NK cells) to self and tumor antigens, as well as to pathogenic organisms.
Molecules such as KIRs and LILRs form part of a crucial surveillance system that looks out for any derangement, usually caused by cancer or viral infection, in MHC Class I presentation. Somatic cells are also able to report internal functional impairment by displaying surface stress markers such as MICA. The presence of these molecules on somatic cells is picked up by C-lectin NK immune receptors.
Lymphoid cells are able to regulate their location and movement in accordance to their state of activation, and home in on tissues expressing the appropriate complementary ligands. For example, lymphoid cells may fine tune the presence and concentration of adhesion molecules belonging to the IgSF, Selectin and Integrin class that interact with a number of vascular markers of inflammation.
Furthermore, there are a number of avenues through which lymphoid cells may interact with antigen. This may be presented directly to a specific T-cell receptor in the context of an MHC molecule. Antigen-antibody complexes may anchor to the cell via a small number of lymphoid-specific Fc receptors that may, in turn, influence cell function further. Activated complement factor C3d binds to both antigen and to cell surface receptor CD21. In such cases, the far-reaching influence of CD19 on B-lymphocyte function is tempered by its interaction with CD21.
Evidence (PubMed): 16603343, 11244041, 17218381, 16132082, 16616474, 18425107